Left side:
- gibberellin A15 [gibberellin A15(2−) (diacid form)]: CHEBI:143956; formula C20H26O5, charge -2; SMILES C=C1C[C@]23C[C@H]1CC[C@H]2[C@]1(CO)CCC[C@@](C)(C(=O)[O-])[C@H]1[C@@H]3C(=O)[O-]
- 2-oxoglutarate [2-oxoglutarate(2−)]: CHEBI:16810; formula C5H4O5, charge -2; SMILES O=C([O-])CCC(=O)C(=O)[O-]
- O2 [dioxygen]: CHEBI:15379; formula O2, charge 0; SMILES O=O
Right side:
- gibberellin A24 [gibberellin A24(2−)]: CHEBI:143957; formula C20H24O5, charge -2; SMILES C=C1C[C@]23C[C@H]1CC[C@H]2[C@]1(C=O)CCC[C@@](C)(C(=O)[O-])[C@H]1[C@@H]3C(=O)[O-]
- succinate [succinate(2−)]: CHEBI:30031; formula C4H4O4, charge -2; SMILES O=C([O-])CCC(=O)[O-]
- CO2 [carbon dioxide]: CHEBI:16526; formula CO2, charge 0; SMILES O=C=O
- H2O [water]: CHEBI:15377; formula H2O, charge 0; SMILES O
Reaction SMILES (left to right): [H][C@@]12CC[C@@H]3C[C@]1(CC3=C)[C@@H](C(=O)[O-])[C@@]1([H])[C@@]2(CO)CCC[C@@]1(C)C(=O)[O-].O=C([O-])CCC(=O)C(=O)[O-].O=O>>[H][C@@]12CC[C@@H]3C[C@]1(CC3=C)[C@@H](C(=O)[O-])[C@@]1([H])[C@@]2(C=O)CCC[C@@]1(C)C(=O)[O-].O=C([O-])CCC(=O)[O-].O=C=O.[H]O[H]
Status: approved, chemically balanced.

Enzymes curated in Swiss-Prot (2 proteins, 1 organisms):
- Arabidopsis thaliana (Mouse-ear cress): GA20OX1, Gibberellin 20 oxidase 1 (Q39110; physiological direction left-to-right; experimental; PMID:7630935); GA20OX2, Gibberellin 20 oxidase 2 (Q39111; physiological direction left-to-right; experimental; PMID:7630935)

Literature: PMID:7765793, PMID:9177256

These participants make up RHEA:60780: gibberellin A15 + 2-oxoglutarate + O2 = gibberellin A24 + succinate + CO2 + H2O
Gene Ontology function: GO:0045544 gibberellin 20-oxidase activity
Cross-references: MetaCyc RXN1F-163; KEGG R06323
Comment: Published in: Lange, T., Schweimer, A., Ward, D.A., Hedden, P., Graebe, J.E. (1994) Separation and characterisation of three 2-oxoglutarate-dependent dioxygenases from Cucurbita maxima L. endosperm involved in gibberellin biosynthesis. Planta, 195: 98-107. doi.org/10.1007/BF00206297 RHEA:60780 part of RHEA:60768 RHEA:60780 part of RHEA:60772
